Pathway figure: Pyroptosis in inflammation-related respiratory disease
Paper: Pyroptosis in inflammation-related respiratory disease. Yuanyu Feng, et al. J Physiol Biochem. 2022;78(4):721-737. PMC9684248, F4
Candidate Homo sapiens genes, from OCR of the figure and alias matching: CS, CTD, NLRP3, GSDMD, TXNIP
Candidate Mus musculus genes, from OCR of the figure and alias matching: Cs, Nlrp3, Gsdmd, Txnip

Caption: Pyroptosis in COPD. CS is the predominant risk factor for COPD. CS triggers pyroptosis of BECs by activating the NLRP3/caspase-1/GSDMD signaling pathway. Meanwhile, CS induces ERS to trigger pyroptosis of BECs via mediating the generation of sufficient ROS. The initiation of CS-induced ERS results in the activation of PERK, which sequentially upregulates TXNIP by activating the PERK/eIF2α/CHOP pathway. Increased TXNIP contributes to the activation of the NLRP3 inflammasome. Consequently, pyroptosis occurs. Additionally, CS induces caspase-4/11-induced pyroptosis in BECs and accelerates airway remodeling. Note: COPD, chronic obstructive pulmonary disease; CS, cigarette smoke; BECs, bronchial epithelial cells; ERS, endoplasmic reticulum stress; PERK, protein kinase R-like endoplasmic reticulum kinase; TXNIP, thioredoxin interacting protein; eIF2α, eukaryotic translation-initiation factor 2α; CHOP, CCAAT-enhancer-binding protein homologous protein
